Curated chemical-gene interactions, Comparative Toxicogenomics Database (part 4 of 14)
Organism: Mus musculus

- [the compound co-treated with PPARA] results in decreased expression of B3GALT1 mRNA (PMID 20813756)
- PPARA protein promotes the reaction [the compound results in decreased expression of B4GALNT1 mRNA] (PMID 20059764)
- [the compound binds to and results in increased activity of PPARA protein] which results in decreased expression of BAAT mRNA (PMID 19710929)
- [the compound binds to and results in increased activity of PPARA protein] which results in increased expression of BACE1 mRNA (PMID 19710929)
- [the compound binds to and results in increased activity of PPARA protein] which results in increased expression of BAG2 mRNA (PMID 19710929)
- [the compound co-treated with PPARA] results in increased expression of BAG2 mRNA (PMID 20813756)
- [the compound binds to and results in increased activity of PPARA protein] which results in decreased expression of BAHD1 mRNA (PMID 19710929)
- [the compound binds to and results in increased activity of PPARA protein] which results in increased expression of BAIAP2L1 mRNA (PMID 19710929)
- [the compound binds to and results in increased activity of PPARA protein] which results in decreased expression of BAMBI mRNA (PMID 19710929)
- [the compound co-treated with PPARA] results in decreased expression of BANK1 mRNA (PMID 20813756)
- PPARA protein affects the reaction [the compound results in increased expression of BAP1 mRNA] (PMID 21318169)
- [the compound binds to and results in increased activity of PPARA protein] which results in decreased expression of BATF2 mRNA (PMID 19710929)
- [the compound binds to and results in increased activity of PPARA protein] which results in increased expression of BAZ1A mRNA (PMID 19710929)
- [the compound binds to and results in increased activity of PPARA protein] which results in increased expression of BBS9 mRNA (PMID 19710929)
- [the compound binds to and results in increased activity of PPARA protein] which results in increased expression of BBX mRNA (PMID 19710929)
- [the compound binds to and results in increased activity of PPARA protein] which results in increased expression of BCAR1 mRNA (PMID 19710929)
- PPARA protein promotes the reaction [the compound results in decreased expression of BCAT2 mRNA] (PMID 20059764)
- [the compound binds to and results in increased activity of PPARA protein] which results in increased expression of BCHE mRNA (PMID 19710929)
- [the compound binds to and results in increased activity of PPARA protein] which results in decreased expression of BCKDHA mRNA (PMID 19710929)
- [the compound results in increased expression of BCL2L1 protein] inhibits the reaction [Iron-Dextran Complex results in increased activity of CASP3 protein] (PMID 20709802)
- [the compound binds to and results in increased activity of PPARA protein] which results in increased expression of BCL2L13 mRNA (PMID 19710929)
- [the compound binds to and results in increased activity of PPARA protein] which results in decreased expression of BCL2L14 mRNA (PMID 19710929)
- [the compound binds to and results in increased activity of PPARA protein] which results in increased expression of BCL6 mRNA (PMID 19710929)
- [the compound binds to and results in increased activity of PPARA protein] which results in decreased expression of BCO1 mRNA (PMID 19710929)
- [the compound binds to and results in increased activity of PPARA protein] which results in decreased expression of BCO2 mRNA (PMID 19710929)
- [the compound binds to and results in increased activity of PPARA protein] which results in increased expression of BCS1L mRNA (PMID 19710929)
- [the compound binds to and results in increased activity of PPARA protein] which results in decreased expression of BDH1 mRNA (PMID 19710929)
- [the compound co-treated with PPARA] results in decreased expression of BDH2 mRNA (PMID 20813756)
- [the compound binds to and results in increased activity of PPARA protein] which results in decreased expression of BET1L mRNA (PMID 19710929)
- [the compound binds to and results in increased activity of PPARA protein] which results in decreased expression of BEX2 mRNA (PMID 19710929)
- [the compound binds to and results in increased activity of PPARA protein] which results in increased expression of BHLHB9 mRNA (PMID 19710929)
- [the compound binds to and results in increased activity of PPARA protein] which results in decreased expression of BHMT2 mRNA (PMID 19710929)
- [the compound binds to and results in increased activity of PPARA protein] which results in decreased expression of BICC1 mRNA (PMID 19710929)
- [the compound binds to and results in increased activity of PPARA protein] which results in decreased expression of BLK mRNA (PMID 19710929)
- [the compound binds to and results in increased activity of PPARA protein] which results in decreased expression of BLZF1 mRNA (PMID 19710929)
- [the compound co-treated with PPARA] results in decreased expression of BMF mRNA (PMID 20813756)
- [the compound binds to and results in increased activity of PPARA protein] which results in increased expression of BMP5 mRNA (PMID 19710929)
- NCF1 protein promotes the reaction [the compound results in decreased expression of BMP8A mRNA] (PMID 17950772)
- [the compound binds to and results in increased activity of PPARA protein] which results in decreased expression of BMPER mRNA (PMID 19710929)
- [the compound binds to and results in increased activity of PPARA protein] which results in increased expression of BMPR1A mRNA (PMID 19710929)
- [the compound binds to and results in increased activity of PPARA protein] which results in decreased expression of BOK mRNA (PMID 19710929)
- [the compound binds to and results in increased activity of PPARA protein] which results in increased expression of BPGM mRNA (PMID 19710929)
- [the compound binds to and results in increased activity of PPARA protein] which results in decreased expression of BPHL mRNA (PMID 19710929)
- [the compound binds to and results in increased activity of PPARA protein] which results in increased expression of BRAP mRNA (PMID 19710929)
- PPARA protein affects the reaction [the compound results in increased expression of BRAP mRNA] (PMID 21318169)
- PPARA protein promotes the reaction [the compound results in increased expression of BRCA1 mRNA] (PMID 17950772)
- [the compound binds to and results in increased activity of PPARA protein] which results in increased expression of BRF1 mRNA (PMID 19710929)
- [the compound binds to and results in increased activity of PPARA protein] which results in increased expression of BRINP2 mRNA (PMID 19710929)
- [the compound binds to and results in increased activity of PPARA protein] which results in decreased expression of BSDC1 mRNA (PMID 19710929)
- [the compound co-treated with PPARA] results in increased expression of BSG mRNA (PMID 20813756)
- [the compound binds to and results in increased activity of PPARA protein] which results in decreased expression of BTG2 mRNA (PMID 19710929)
- [the compound binds to and results in increased activity of PPARA protein] which results in decreased expression of BUB1 mRNA (PMID 19710929)
- [the compound binds to and results in increased activity of PPARA protein] which results in decreased expression of BUD13 mRNA (PMID 19710929)
- [the compound binds to and results in increased activity of PPARA protein] which results in increased expression of BZW2 mRNA (PMID 19710929)
- PPARA protein promotes the reaction [the compound results in decreased expression of C1QA mRNA] (PMID 18467677)
- [the compound co-treated with PPARA] results in decreased expression of C1R mRNA (PMID 20813756)
- PPARA protein promotes the reaction [the compound results in decreased expression of C1R mRNA] (PMID 17950772, 18467677)
- PPARA protein promotes the reaction [the compound results in decreased expression of C1S mRNA] (PMID 17950772, 18467677)
- [the compound binds to and results in increased activity of PPARA protein] which results in decreased expression of C2 mRNA (PMID 19710929)
- PPARA protein promotes the reaction [the compound results in decreased expression of C2 mRNA] (PMID 17950772, 18467677, 20059764)
- [the compound co-treated with PPARA] results in decreased expression of C4A mRNA (PMID 20813756)
- PPARA protein promotes the reaction [the compound results in decreased expression of C4A mRNA] (PMID 20059764)
- PPARA protein promotes the reaction [the compound results in increased expression of C4A mRNA] (PMID 18467677)
- [the compound co-treated with PPARA] results in decreased expression of C4B mRNA (PMID 20813756)
- PPARA protein promotes the reaction [the compound results in decreased expression of C4B mRNA] (PMID 18467677)
- [the compound co-treated with PPARA] results in decreased expression of C4BP mRNA (PMID 20813756)
- PPARA protein promotes the reaction [the compound results in decreased expression of C4BP mRNA] (PMID 18467677, 20059764)
- [the compound co-treated with PPARA] results in decreased expression of C6 mRNA (PMID 20813756)
- PPARA protein promotes the reaction [the compound results in decreased expression of C6 mRNA] (PMID 18467677)
- PPARA protein promotes the reaction [the compound results in decreased expression of C80012 mRNA] (PMID 20059764)
- NCF1 protein promotes the reaction [the compound results in decreased expression of C8A mRNA] (PMID 17950772)
- PPARA protein promotes the reaction [the compound results in decreased expression of C8A mRNA] (PMID 17950772, 18467677)
- NCF1 protein promotes the reaction [the compound results in decreased expression of C8B mRNA] (PMID 17950772)
- [the compound co-treated with PPARA] results in decreased expression of C8B mRNA (PMID 20813756)
- PPARA protein promotes the reaction [the compound results in decreased expression of C8B mRNA] (PMID 17950772, 18467677)
- [the compound co-treated with PPARA] results in decreased expression of C8G mRNA (PMID 20813756)
- NCF1 protein promotes the reaction [the compound results in decreased expression of C9 mRNA] (PMID 17950772)
- [the compound co-treated with PPARA] results in decreased expression of C9 mRNA (PMID 20813756)
- PPARA protein promotes the reaction [the compound results in decreased expression of C9 mRNA] (PMID 17950772, 18467677, 20059764)
- [the compound binds to and results in increased activity of PPARA protein] which results in decreased expression of CAB39L mRNA (PMID 19710929)
- NCF1 protein promotes the reaction [the compound results in decreased expression of CABYR mRNA] (PMID 17950772)
- [the compound binds to and results in increased activity of PPARA protein] which results in increased expression of CACHD1 mRNA (PMID 19710929)
- [the compound binds to and results in increased activity of PPARA protein] which results in increased expression of CACNA1A mRNA (PMID 19710929)
- PPARA protein affects the reaction [the compound results in increased expression of CACYBP mRNA] (PMID 21318169)
- PPARA protein affects the reaction [the compound results in decreased expression of CALR mRNA] (PMID 21318169)
- PPARA protein affects the reaction [the compound results in increased expression of CALR3 mRNA] (PMID 21318169)
- [the compound binds to and results in increased activity of PPARA protein] which results in decreased expression of CAMK1 mRNA (PMID 19710929)
- NCF1 protein promotes the reaction [the compound results in decreased expression of CAMK2A mRNA] (PMID 17950772)
- [the compound binds to and results in increased activity of PPARA protein] which results in increased expression of CAMKK2 mRNA (PMID 19710929)
- PPARA protein affects the reaction [the compound results in decreased expression of CAND1 mRNA] (PMID 21318169)
- PPARA protein affects the reaction [the compound results in increased expression of CAPN2 mRNA] (PMID 16221962)
- PPARA protein promotes the reaction [the compound results in decreased expression of CAR1 mRNA] (PMID 20059764)
- [the compound binds to and results in increased activity of PPARA protein] which results in decreased expression of CAR11 mRNA (PMID 19710929)
- PPARA protein promotes the reaction [the compound results in increased expression of CAR2 mRNA] (PMID 20059764)
- [the compound co-treated with PPARA] results in decreased expression of CAR3 mRNA (PMID 20813756)
- PPARA protein affects the reaction [the compound results in decreased expression of CAR5A mRNA] (PMID 16221962)
- NCF1 protein promotes the reaction [the compound results in decreased expression of CAR8 mRNA] (PMID 17950772)
- [the compound binds to and results in increased activity of PPARA protein] which results in increased expression of CARS2 mRNA (PMID 19710929)
- [the compound co-treated with PPARA] results in increased expression of CARTPT mRNA (PMID 20813756)
- NCF1 protein affects the reaction [the compound results in decreased expression of CASP8 protein] (PMID 17483499)
- [the compound binds to and results in increased activity of PPARA protein] which results in increased expression of CASP8 mRNA (PMID 19710929)
- PPARA protein affects the reaction [the compound results in decreased expression of CASP8 protein] (PMID 17483499)
- [the compound binds to and results in increased activity of PPARA protein] which results in decreased expression of CASP9 mRNA (PMID 19710929)
- [the compound binds to and results in increased activity of PPARA protein] which results in decreased expression of CATSPERD mRNA (PMID 19710929)
- [the compound binds to and results in increased activity of PPARA protein] which results in increased expression of CAV1 mRNA (PMID 19710929)
- [the compound binds to and results in increased activity of PPARA protein] which results in increased expression of CAVIN3 mRNA (PMID 19710929)
- [the compound binds to and results in increased activity of PPARA protein] which results in increased expression of CBFA2T3 mRNA (PMID 19710929)
- PPARA protein promotes the reaction [the compound results in increased expression of CBFA2T3 mRNA] (PMID 20059764)
- [the compound binds to and results in increased activity of PPARA protein] which results in increased expression of CBLB mRNA (PMID 19710929)
- PPARA protein affects the reaction [the compound results in increased expression of CBLB mRNA] (PMID 21318169)
- PPARA protein affects the reaction [the compound results in decreased expression of CBLC mRNA] (PMID 21318169)
- [the compound binds to and results in increased activity of PPARA protein] which results in increased expression of CBR1 mRNA (PMID 19710929)
- PPARA protein promotes the reaction [the compound results in increased expression of CBR1 mRNA] (PMID 20059764)
- [the compound binds to and results in increased activity of PPARA protein] which results in decreased expression of CBX4 mRNA (PMID 19710929)
- [the compound binds to and results in increased activity of PPARA protein] which results in decreased expression of CBX8 mRNA (PMID 19710929)
- [the compound binds to and results in increased activity of PPARA protein] which results in decreased expression of CC2D1B mRNA (PMID 19710929)
- [the compound binds to and results in increased activity of PPARA protein] which results in increased expression of CCDC106 mRNA (PMID 19710929)
- [the compound binds to and results in increased activity of PPARA protein] which results in increased expression of CCDC110 mRNA (PMID 19710929)
- [the compound co-treated with PPARA] results in increased expression of CCDC120 mRNA (PMID 20813756)
- [the compound binds to and results in increased activity of PPARA protein] which results in increased expression of CCDC137 mRNA (PMID 19710929)
- [the compound binds to and results in increased activity of PPARA protein] which results in decreased expression of CCDC17 mRNA (PMID 19710929)
- [the compound binds to and results in increased activity of PPARA protein] which results in decreased expression of CCDC68 mRNA (PMID 19710929)
- [the compound binds to and results in increased activity of PPARA protein] which results in increased expression of CCDC85B mRNA (PMID 19710929)
- [the compound binds to and results in increased activity of PPARA protein] which results in decreased expression of CCDC96 mRNA (PMID 19710929)
- the compound inhibits the reaction [Cisplatin results in increased expression of CCL2 mRNA] (PMID 15814532)
- the compound inhibits the reaction [Lipopolysaccharides results in increased expression of CCL2 mRNA] (PMID 16306350)
- the compound inhibits the reaction [PNPLA2 gene mutant form results in increased expression of CCL2 mRNA] (PMID 25285770)
- the compound inhibits the reaction [TNF protein results in increased expression of CCL2 mRNA] (PMID 16306350)
- [the compound binds to and results in increased activity of PPARA protein] which results in decreased expression of CCL20 mRNA (PMID 19710929)
- [the compound binds to and results in increased activity of PPARA protein] which results in decreased expression of CCL25 mRNA (PMID 19710929)
- the compound inhibits the reaction [Cisplatin results in increased expression of CCL5 mRNA] (PMID 15814532)
- the compound inhibits the reaction [Cisplatin results in increased expression of CCL5 protein] (PMID 15814532)
- the compound deficiency inhibits the reaction [the compound results in increased expression of CCN2 protein] (PMID 38734220)
- [the compound binds to and results in increased activity of PPARA protein] which results in decreased expression of CCN4 mRNA (PMID 19710929)
- the compound deficiency inhibits the reaction [the compound results in increased expression of CCNA1 protein] (PMID 38734220)
- [the compound co-treated with Pregnenolone Carbonitrile] results in increased expression of CCNA2 mRNA (PMID 23626729)
- PPARA protein promotes the reaction [the compound results in increased expression of CCNA2 mRNA] (PMID 17950772)
- RXRA protein promotes the reaction [the compound results in increased expression of CCNA2 mRNA] (PMID 19176532)
- NCF1 protein affects the reaction [the compound results in increased expression of CCNB1 protein] (PMID 17483499)
- [the compound co-treated with Pregnenolone Carbonitrile] results in increased expression of CCNB1 mRNA (PMID 23626729)
- PPARA protein affects the reaction [the compound results in increased expression of CCNB1 protein] (PMID 17483499)
- RXRA protein promotes the reaction [the compound results in increased expression of CCNB1 mRNA] (PMID 19176532)
- [the compound binds to and results in increased activity of PPARA protein] which results in decreased expression of CCNB2 mRNA (PMID 19710929)
- PPARA protein promotes the reaction [the compound results in increased expression of CCNB2 mRNA] (PMID 17950772)
- the compound deficiency inhibits the reaction [the compound results in increased expression of CCND1 protein] (PMID 38734220)
- PPARA protein affects the reaction [the compound results in increased expression of CCND1 mRNA] (PMID 16221962)
- PPARA protein promotes the reaction [the compound results in increased expression of CCND1 mRNA] (PMID 17950772, 18467677)
- RXRA protein promotes the reaction [the compound results in increased expression of CCND1 mRNA] (PMID 19176532)
- RXRA protein promotes the reaction [the compound results in increased expression of CCND1 protein] (PMID 19176532)
- RXRA protein promotes the reaction [the compound results in increased expression of CCND3 mRNA] (PMID 19176532)
- RXRA protein promotes the reaction [the compound results in increased expression of CCND3 protein] (PMID 19176532)
- [the compound binds to and results in increased activity of PPARA protein] which results in decreased expression of CCNE1 mRNA (PMID 19710929)
- PPARA protein promotes the reaction [the compound results in increased expression of CCNG1 mRNA] (PMID 17950772)
- [the compound binds to and results in increased activity of PPARA protein] which results in increased expression of CCNG2 mRNA (PMID 19710929)
- PPARA protein promotes the reaction [the compound results in increased expression of CCNG2 mRNA] (PMID 20059764)
- [the compound binds to and results in increased activity of PPARA protein] which results in decreased expression of CCNT2 mRNA (PMID 19710929)
- [the compound binds to and results in increased activity of PPARA protein] which results in decreased expression of CCPG1 mRNA (PMID 19710929)
- the compound inhibits the reaction [Cisplatin results in increased expression of CCR1 mRNA] (PMID 15814532)
- [the compound binds to and results in increased activity of PPARA protein] which results in increased expression of CCR4 mRNA (PMID 19710929)
- the compound inhibits the reaction [Cisplatin results in increased expression of CCR5 mRNA] (PMID 15814532)
- PPARA protein promotes the reaction [the compound results in increased expression of CCT3 mRNA] (PMID 20059764)
- PPARA protein promotes the reaction [the compound results in increased expression of CCT7 mRNA] (PMID 20059764)
- PPARA protein promotes the reaction [the compound results in increased expression of CCT7 protein] (PMID 20059764)
- [the compound binds to and results in increased activity of PPARA protein] which results in decreased expression of CD200 mRNA (PMID 19710929)
- [the compound co-treated with PPARA] results in increased expression of CD24A mRNA (PMID 20813756)
- PPARA protein promotes the reaction [the compound results in increased expression of CD24A mRNA] (PMID 20059764)
- [the compound binds to and results in increased activity of PPARA protein] which results in decreased expression of CD28 mRNA (PMID 19710929)
- [the compound binds to and results in increased activity of PPARA protein] which results in decreased expression of CD34 mRNA (PMID 19710929)
- [the compound binds to and results in increased activity of PPARA protein] which results in increased expression of CD36 mRNA (PMID 19710929)
- [the compound co-treated with PPARA] results in increased expression of CD36 mRNA (PMID 20813756)
- PPARA gene mutant form inhibits the reaction [the compound results in increased expression of CD36 mRNA] (PMID 28049043)
- PPARA protein promotes the reaction [the compound results in increased expression of CD36 mRNA] (PMID 20059764)
- PPARA protein promotes the reaction [the compound results in increased expression of CD8B1 mRNA] (PMID 20059764)
- PPARA protein promotes the reaction [the compound results in increased expression of CD9 mRNA] (PMID 20059764)
- [the compound binds to and results in increased activity of PPARA protein] which results in increased expression of CDA mRNA (PMID 19710929)
- [the compound binds to and results in increased activity of PPARA protein] which results in decreased expression of CDC14B mRNA (PMID 19710929)
- [the compound binds to and results in increased activity of PPARA protein] which results in decreased expression of CDC20 mRNA (PMID 19710929)
- PPARA protein affects the reaction [the compound results in increased expression of CDC20 mRNA] (PMID 21318169)
- PPARA protein promotes the reaction [the compound results in increased expression of CDC20 mRNA] (PMID 17950772, 18467677)
- PPARA protein promotes the reaction [the compound results in increased expression of CDC25C mRNA] (PMID 17950772)
- [the compound binds to and results in increased activity of PPARA protein] which results in increased expression of CDC42EP3 mRNA (PMID 19710929)
- [the compound binds to and results in increased activity of PPARA protein] which results in decreased expression of CDC42EP4 mRNA (PMID 19710929)
- [the compound co-treated with PPARA] results in increased expression of CDC42EP5 mRNA (PMID 20813756)
- [the compound binds to and results in increased activity of PPARA protein] which results in increased expression of CDC42SE1 mRNA (PMID 19710929)
- [the compound co-treated with PPARA] results in increased expression of CDC45 mRNA (PMID 20813756)
- PPARA protein affects the reaction [the compound results in increased expression of CDCA3 mRNA] (PMID 21318169)
- PPARA protein promotes the reaction [the compound results in increased expression of CDCA3 mRNA] (PMID 17950772)
- PPARA protein promotes the reaction [the compound results in increased expression of CDCA5 mRNA] (PMID 17950772)
- [the compound binds to and results in increased activity of PPARA protein] which results in increased expression of CDCA7 mRNA (PMID 19710929)
- [the compound binds to and results in increased activity of PPARA protein] which results in decreased expression of CDCA8 mRNA (PMID 19710929)
- [the compound binds to and results in increased activity of PPARA protein] which results in decreased expression of CDH17 mRNA (PMID 19710929)
- [the compound binds to and results in increased activity of PPARA protein] which results in increased expression of CDH6 mRNA (PMID 19710929)
- [the compound binds to and results in increased activity of PPARA protein] which results in decreased expression of CDH7 mRNA (PMID 19710929)
- [the compound co-treated with PPARA] results in increased expression of CDK1 mRNA (PMID 20813756)
- PPARA protein affects the reaction [the compound results in increased expression of CDK1 protein] (PMID 17483499)
- PPARA protein promotes the reaction [the compound results in increased expression of CDK1 mRNA] (PMID 17950772)
- RXRA protein promotes the reaction [the compound results in increased expression of CDK1 mRNA] (PMID 19176532)
- RXRA protein promotes the reaction [the compound results in increased expression of CDK1 protein] (PMID 19176532)
- [the compound binds to and results in increased activity of PPARA protein] which results in increased expression of CDK18 mRNA (PMID 19710929)
- [the compound binds to and results in increased activity of PPARA protein] which results in decreased expression of CDK19 mRNA (PMID 19710929)
- [the compound co-treated with PPARA] results in increased expression of CDK2 mRNA (PMID 20813756)
- PPARA protein affects the reaction [the compound results in increased expression of CDK4 protein] (PMID 17483499)
- [the compound binds to and results in increased activity of PPARA protein] which results in increased expression of CDKAL1 mRNA (PMID 19710929)
- [the compound co-treated with PPARA] results in increased expression of CDKN1A mRNA (PMID 20813756)
- PPARA protein promotes the reaction [the compound results in increased expression of CDKN1A mRNA] (PMID 18467677, 20059764)
- PPARA protein affects the reaction [the compound results in increased expression of CDKN2A mRNA] (PMID 16221962)
- PPARA protein affects the reaction [the compound results in increased expression of CDKN2B mRNA] (PMID 16221962)
- PPARA protein promotes the reaction [the compound results in increased expression of CDKN3 mRNA] (PMID 18467677)
- [the compound binds to and results in increased activity of PPARA protein] which results in decreased expression of CDO1 mRNA (PMID 19710929)
- [the compound co-treated with PPARA] results in decreased expression of CDO1 mRNA (PMID 20813756)
- [the compound co-treated with PPARA] results in increased expression of CDSN mRNA (PMID 20813756)
- PPARA protein promotes the reaction [the compound results in decreased expression of CEACAM1 mRNA] (PMID 20059764)
- [the compound co-treated with PPARA] results in decreased expression of CEBPA mRNA (PMID 20813756)
- [the compound binds to and results in increased activity of PPARA protein] which results in decreased expression of CEBPD mRNA (PMID 19710929)
- PPARA protein promotes the reaction [the compound results in decreased expression of CELA1 mRNA] (PMID 20059764)
- [the compound binds to and results in increased activity of PPARA protein] which results in increased expression of CELF2 mRNA (PMID 19710929)
- [the compound binds to and results in increased activity of PPARA protein] which results in decreased expression of CEMIP2 mRNA (PMID 19710929)
- [the compound binds to and results in increased activity of PPARA protein] which results in increased expression of CENPA mRNA (PMID 19710929)
- PPARA protein promotes the reaction [the compound results in increased expression of CENPE mRNA] (PMID 17950772)
- [the compound co-treated with PPARA] results in increased expression of CENPH mRNA (PMID 20813756)
- [the compound co-treated with PPARA] results in increased expression of CENPK mRNA (PMID 20813756)
- [the compound binds to and results in increased activity of PPARA protein] which results in decreased expression of CENPM mRNA (PMID 19710929)
- [the compound binds to and results in increased activity of PPARA protein] which results in decreased expression of CEP131 mRNA (PMID 19710929)
- [the compound binds to and results in increased activity of PPARA protein] which results in decreased expression of CEP152 mRNA (PMID 19710929)
- [the compound binds to and results in increased activity of PPARA protein] which results in increased expression of CEP76 mRNA (PMID 19710929)
- PPARA protein promotes the reaction [the compound results in increased expression of CES1 mRNA] (PMID 20059764)
- [the compound co-treated with PPARA] results in decreased expression of CES1B mRNA (PMID 20813756)
- [the compound co-treated with PPARA] results in decreased expression of CES1C mRNA (PMID 20813756)
- PPARA protein promotes the reaction [the compound results in decreased expression of CES1C mRNA] (PMID 20059764)
- PPARA protein promotes the reaction [the compound results in decreased expression of CES2 mRNA] (PMID 18467677)
- PPARA protein promotes the reaction [the compound results in decreased expression of CES2A mRNA] (PMID 19850644)
- [the compound co-treated with PPARA] results in decreased expression of CES2E mRNA (PMID 20813756)
- PPARA protein promotes the reaction [the compound results in decreased expression of CES3A mRNA] (PMID 19850644)
- [the compound co-treated with PPARA] results in decreased expression of CES3B mRNA (PMID 20813756)
- [the compound binds to and results in increased activity of PPARA protein] which results in decreased expression of CFAP53 mRNA (PMID 19710929)

Compound: pirinixic acid (MeSH C006253)
